MNXR134630: NADPH:oxygen oxidoreductase

Reaction: (1S,4R)-isodihydrocarvone = (3S,6S)-6-isopropenyl-3-methyloxepan-2-one
Not balanced or not checked.
Compounds:
- (1S,4R)-isodihydrocarvone (MNXM1863; chebi:166), C10H16O, charge 0, SMILES C=C(C)[C@@H]1CC[C@H](C)C(=O)C1
- (3S,6S)-6-isopropenyl-3-methyloxepan-2-one (MNXM5372; chebi:64231), C10H16O2, charge 0, SMILES C=C(C)[C@@H]1CC[C@H](C)C(=O)OC1
EC numbers: 1.14.13.105 (monocyclic monoterpene ketone monooxygenase)

The same reaction in each source database:
- ModelSEED rxn04254 (NADPH:oxygen oxidoreductase; R06388): (1S,4R)-Iso-dihydrocarvone = (3S,6R)-6-Isopropenyl-3-methyl-2-oxo-oxepanone
